mbpa (ZFIN:ZDB-GENE-030128-2)
GO-CAM causal activity model. Organism: Danio rerio.

Other statements:
- mbpa (located in myelin sheath) [PMID 24040667]
- mbpa (located in plasma membrane) [PMID 24040667]